FTH1 (SGD:S000000411)
Organism: Saccharomyces cerevisiae S288C
Type: Gene Ontology causal activity model

Annotated activities:
- FTH1 has iron ion transmembrane transporter activity [sequence similarity: PMID 10608875]
- FTH1 acts in endocytosis [mutant phenotype: PMID 11378903]
- FTH1 acts in iron ion transmembrane transport [genetic interaction: PMID 10608875]
Other statements:
- FTH1 (located in endoplasmic reticulum) [high throughput direct assay: PMID 26928762]
- FTH1 (located in fungal-type vacuole membrane) [high throughput direct assay: PMID 14562095]